Possible Homo sapiens genes, matched automatically to the figure's text: VCAM1, ICAM1, CCL2, CCR7

Caption: Potential pathways by which CKD modulates the accumulation of arterial macrophages. CKD potentiates macrophage infiltration into the vessel wall by increasing the expression of vascular adhesion molecules (VCAM1, ICAM1 and selectins) and chemoattractants (CCL2 and MCSF). CKD modifies extracellular matrix components of the vasculature (for example, the oxidation or glycation of glycoproteins, collagen, and elastin), thereby increasing lipoprotein retention and the migratory capacity of macrophages. CKD impairment of macrophage egress from the vessel wall might involve disruption of the CCR7 pathway. Abbreviations: CCL2, CC-chemokine ligand 2; CCR7, CC-chemokine receptor 7; CKD, chronic kidney disease; ICAM1, intercellular adhesion molecule 1; MCSF, macrophage colony-stimulating factor; VCAM1, vascular cell adhesion molecule 1.
Paper: Atherosclerosis in chronic kidney disease: the role of macrophages. Valentina Kon, et al. Nat Rev Nephrol. ;7(1):10.1038/nrneph.2010.157. PMC3810304, F1
Pathway figure: Potential pathways by which CKD modulates the accumulation of arterial macrophages
